MNXR131030: kynurenine--oxoglutarate transaminase

Reaction: L-aspartate (MNXM1364497) + 4-(2-aminophenyl)-2,4-dioxobutanoate (MNXM466) = oxaloacetate (MNXM46) + L-kynurenine (MNXM733142)
Mass and charge balanced.
Compounds:
- L-aspartate (MNXM1364497; chebi:29991), C4H6NO4, charge -1, SMILES [NH3+][C@@H](CC(=O)[O-])C(=O)[O-]
- 4-(2-aminophenyl)-2,4-dioxobutanoate (MNXM466; chebi:58147), C10H8NO4, charge -1, SMILES NC1=C(C(=O)CC(=O)C(=O)[O-])C=CC=C1
- oxaloacetate (MNXM46; chebi:16452), C4H2O5, charge -2, SMILES O=C([O-])CC(=O)C(=O)[O-]
- L-kynurenine (MNXM733142; chebi:57959), C10H12N2O3, charge 0, SMILES NC1=CC=CC=C1C(=O)C[C@H]([NH3+])C(=O)[O-]
EC numbers: 2.6.1.7 (kynurenine--oxoglutarate transaminase)

The same reaction in each source database:
- Rhea 66088: L-kynurenine + oxaloacetate = 4-(2-aminophenyl)-2,4-dioxobutanoate + L-aspartate
- SABIO-RK 12044: Oxaloacetate + L-Kynurenine = L-Aspartate + 4-(2-Aminophenyl)-2,4-dioxobutanoate
